Trehalose-6-phosphate hydrolase (treC, b4239, UniProt P28904); also called Alpha,alpha-phosphotrehalase

Organism: Escherichia coli K-12 MG1655
EC: 3.2.1.93
Location: Cytoplasm
General function: Involved in catalytic activity
Specific function: Alpha,alpha-trehalose 6-phosphate + H(2)O = D- glucose + D-glucose 6-phosphate

Reactions
alpha,alpha-Trehalose 6-phosphate + Water => β-D-glucose 6-phosphate + Beta-D-Glucopyranuronic acid

Pathways
Starch and sucrose metabolism (PW000941); Trehalose Degradation I (low osmolarity) (PW002097); Starch and sucrose metabolism (ec00500)

Metabolites
alpha,alpha-Trehalose 6-phosphate; b-D-Glucose; D-Glucose; Glucose 6-phosphate; Trehalose 6-phosphate; Water

Gene Ontology
Component: cell part; cytoplasm; intracellular part
Function: alpha,alpha-phosphotrehalase activity; binding; catalytic activity; cation binding; hydrolase activity; hydrolase activity, acting on glycosyl bonds; hydrolase activity, hydrolyzing O-glycosyl compounds; ion binding; trehalase activity
Process: carbohydrate metabolic process; disaccharide metabolic process; metabolic process; oligosaccharide metabolic process; primary metabolic process; trehalose catabolic process; trehalose metabolic process

References
PMID 9278503, PMID 7610040, PMID 16738553, PMID 8083158, PMID 8421692